Phosphoprotein (part 1 of 3)
Organism: Homo sapiens
Source: UniProt keyword, keyword

Members (8298):
1. 2, A1CF, A8MWL6, AAAS, AAGAB, AAK1, AAMP, AANAT, AARS1, AARSD1, AASDH, AASDHPPT, AATF, AATK, ABCA1, ABCA2, ABCA4, ABCB1, ABCB11, ABCB4, ABCB7, ABCC1, ABCC10, ABCC2, ABCC3, ABCC4, ABCC5, ABCC6, ABCD1, ABCD3, ABCE1, ABCF1, ABCF2, ABCF3, ABCG2, ABHD14B, ABHD15, ABHD17A, ABHD17B, ABHD5, ABI1, ABI2, ABI3, ABL1, ABL2, ABLIM1, ABLIM2, ABLIM3, ABR, ABRA
2. ABRAXAS1, ABRAXAS2, ACAA1, ACAA2, ACACA, ACACB, ACAD11, ACAD9, ACADL, ACADM, ACADS, ACADSB, ACADVL, ACAP1, ACAP2, ACBD3, ACBD4, ACBD5, ACBD6, ACD, ACE, ACE2, ACIN1, ACKR2, ACKR3, ACKR4, ACLY, ACO1, ACO2, ACOT11, ACOX1, ACOX2, ACOX3, ACP1, ACRBP, ACSBG1, ACSL1, ACSL3, ACSL4, ACSL5, ACSM2A, ACSM2B, ACSS2, ACTL6A, ACTL7B, ACTMAP, ACTN1, ACTN2, ACTN4, ACTR8
3. ACVR1, ACVR1B, ACVR2B, ACVRL1, ACYP2, ADAM10, ADAM12, ADAM15, ADAM17, ADAM2, ADAM22, ADAM32, ADAM9, ADAP1, ADAR, ADARB1, ADAT1, ADCY1, ADCY2, ADCY3, ADCY4, ADCY5, ADCY6, ADCY8, ADCY9, ADCYAP1R1, ADD1, ADD2, ADD3, ADGRA2, ADGRB1, ADGRB2, ADGRB3, ADGRE5, ADGRF5, ADGRG2, ADGRG6, ADGRL1, ADGRL2, ADGRL3, ADH1A, ADH1B, ADH1C, ADH4, ADH5, ADH6, ADHFE1, ADISSP, ADK, ADNP
4. ADNP2, ADPRHL1, ADPRS, ADRA1A, ADRA1B, ADRA2A, ADRB1, ADRB2, ADRM1, AEBP2, AFAP1, AFAP1L1, AFAP1L2, AFDN, AFF1, AFF2, AFF3, AFF4, AFG2A, AFP, AFTPH, AGAP1, AGAP2, AGAP3, AGBL5, AGER, AGFG1, AGGF1, AGL, AGO2, AGO3, AGPS, AGRN, AGTPBP1, AGTR1, AGTRAP, AGXT, AHCTF1, AHCY, AHCYL1, AHCYL2, AHDC1, AHI1, AHNAK, AHNAK2, AHSA1, AHSG, AICDA, AIDA, AIF1
5. AIF1L, AIFM1, AIMP1, AIMP2, AIP, AIRE, AIRIM, AJAP1, AJM1, AJUBA, AK1, AK2, AK3, AKAP1, AKAP10, AKAP11, AKAP12, AKAP13, AKAP17A, AKAP3, AKAP4, AKAP5, AKAP6, AKAP8, AKAP8L, AKAP9, AKIRIN1, AKIRIN2, AKNA, AKR1A1, AKR1B1, AKR7A2, AKR7A3, AKR7L, AKT1, AKT1S1, AKT2, AKT3, AKTIP, ALAD, ALB, ALDH1A1, ALDH1A2, ALDH1L1, ALDH1L2, ALDH3A2, ALDH4A1, ALDH5A1, ALDH6A1, ALDH8A1
6. ALDOA, ALDOB, ALDOC, ALG1, ALG3, ALK, ALKBH4, ALKBH5, ALMS1, ALOX12, ALOX5, ALPK3, ALPL, ALS2, ALX1, ALX4, ALYREF, AMBN, AMBRA1, AMD1, AMELX, AMER1, AMER2, AMFR, AMIGO1, AMMECR1, AMMECR1L, AMOT, AMOTL1, AMOTL2, AMPD1, AMPD2, AMPD3, AMPH, ANAPC1, ANAPC2, ANAPC4, ANAPC5, ANGEL1, ANK1, ANK2, ANK3, ANKFY1, ANKHD1, ANKIB1, ANKLE2, ANKRD11, ANKRD12, ANKRD13A, ANKRD13C
7. ANKRD13D, ANKRD17, ANKRD2, ANKRD26, ANKRD27, ANKRD28, ANKRD33B, ANKRD34A, ANKRD34B, ANKRD34C, ANKRD36C, ANKRD39, ANKRD49, ANKRD50, ANKRD52, ANKRD53, ANKRD54, ANKRD55, ANKRD63, ANKS1A, ANKS1B, ANKS3, ANKS4B, ANKS6, ANKZF1, ANLN, ANO1, ANO8, ANO9, ANP32A, ANP32B, ANP32E, ANTXR1, ANTXR2, ANXA1, ANXA2, ANXA2P2, ANXA3, ANXA4, ANXA5, ANXA6, AOX1, AP1AR, AP1M1, AP1M2, AP1S1, AP2A1, AP2B1, AP2M1, AP2S1
8. AP3B1, AP3B2, AP3D1, AP3S1, AP4E1, APBA1, APBA2, APBA3, APBB1, APBB1IP, APBB2, APC, APC2, APEH, APEX1, API5, APIP, APLF, APLP2, APMAP, APOA1, APOA2, APOA4, APOA5, APOB, APOBEC3G, APOBR, APOE, APOF, APOL1, APOL2, APOOL, APP, APPL1, APRT, APTX, AQP1, AQP2, AQP4, AQP7, AR, ARAF, ARAP1, ARAP2, ARAP3, ARC, ARCN1, ARF4, ARFGAP1, ARFGAP2
9. ARFGAP3, ARFGEF1, ARFGEF2, ARFGEF3, ARFIP1, ARFIP2, ARG1, ARGLU1, ARHGAP1, ARHGAP10, ARHGAP11A, ARHGAP12, ARHGAP15, ARHGAP17, ARHGAP18, ARHGAP19, ARHGAP20, ARHGAP21, ARHGAP22, ARHGAP23, ARHGAP24, ARHGAP25, ARHGAP26, ARHGAP27, ARHGAP28, ARHGAP29, ARHGAP30, ARHGAP31, ARHGAP32, ARHGAP33, ARHGAP35, ARHGAP39, ARHGAP4, ARHGAP42, ARHGAP44, ARHGAP45, ARHGAP5, ARHGAP6, ARHGAP9, ARHGDIA, ARHGDIB, ARHGEF1, ARHGEF10, ARHGEF10L, ARHGEF11, ARHGEF12, ARHGEF15, ARHGEF16, ARHGEF17, ARHGEF18
10. ARHGEF2, ARHGEF26, ARHGEF28, ARHGEF3, ARHGEF35, ARHGEF38, ARHGEF40, ARHGEF5, ARHGEF6, ARHGEF7, ARHGEF9, ARID1A, ARID1B, ARID2, ARID3A, ARID3B, ARID4A, ARID4B, ARID5A, ARID5B, ARIH2, ARK2N, ARL14EP, ARL2, ARL3, ARL6IP4, ARL6IP6, ARMC1, ARMC10, ARMC5, ARMC6, ARMC7, ARMC8, ARMC9, ARMCX3, ARMH4, ARMT1, ARNT, ARPC3, ARPC5L, ARPP19, ARPP21, ARRB1, ARRB2, ARVCF, AS3MT, ASAH2, ASAP1, ASAP2, ASB2
11. ASB8, ASB9, ASCC2, ASCC3, ASF1A, ASF1B, ASGR1, ASGR2, ASH1L, ASH2L, ASIC1, ASIC2, ASIC3, ASMTL, ASNS, ASPDH, ASPH, ASPHD1, ASPM, ASPSCR1, ASS1, ASTN1, ASXL1, ASXL2, ASZ1, ATAD1, ATAD2, ATAD2B, ATAD3A, ATAD5, ATAT1, ATE1, ATF1, ATF2, ATF3, ATF4, ATF5, ATF7, ATF7IP, ATF7IP2, ATG13, ATG14, ATG16L1, ATG2A, ATG2B, ATG4B, ATG4C, ATG4D, ATG7, ATG9A
12. ATL1, ATL2, ATL3, ATM, ATN1, ATOSB, ATOX1, ATP10A, ATP11A, ATP11B, ATP11C, ATP12A, ATP13A1, ATP13A2, ATP13A3, ATP1A1, ATP1A2, ATP1A3, ATP1A4, ATP1B1, ATP2A1, ATP2A2, ATP2A3, ATP2B1, ATP2B2, ATP2B3, ATP2B4, ATP2C2, ATP4A, ATP5F1A, ATP5F1B, ATP5F1C, ATP5IF1, ATP5ME, ATP5MF, ATP5PF, ATP6AP1, ATP6AP2, ATP6V0A1, ATP6V0A2, ATP6V0D1, ATP6V1A, ATP6V1E1, ATP6V1H, ATP7A, ATP7B, ATP8A1, ATP8A2, ATP8B1, ATP8B2
13. ATR, ATRIP, ATRX, ATXN1, ATXN10, ATXN1L, ATXN2, ATXN2L, ATXN3, ATXN7L2, ATXN7L3, ATXN7L3B, AUNIP, AUP1, AURKA, AURKB, AURKC, AUTS2, AVEN, AVIL, AVL9, AVPR1A, AXIN1, AXIN2, AXL, AZI2, B3GAT1, BAAT, BABAM1, BABAM2, BACC1, BACE1, BACH1, BACH2, BAD, BAG1, BAG2, BAG3, BAG4, BAG6, BAHCC1, BAHD1, BAIAP2, BAIAP2L1, BAIAP2L2, BANF1, BANK1, BANP, BAP1, BARD1
14. BARGIN, BASP1, BATF, BATF3, BAZ1A, BAZ1B, BAZ2A, BAZ2B, BBC3, BBLN, BBOX1, BBX, BCAM, BCAN, BCAR1, BCAR3, BCAS1, BCAS2, BCAS3, BCCIP, BCHE, BCKDHA, BCKDK, BCL10, BCL11A, BCL11B, BCL2, BCL2L1, BCL2L11, BCL2L12, BCL2L13, BCL2L14, BCL2L2, BCL3, BCL6, BCL7A, BCL7B, BCL7C, BCL9, BCL9L, BCLAF1, BCLAF3, BCOR, BCORL1, BCR, BCS1L, BDH1, BDKRB2, BDP1, BECN1
15. BEGAIN, BEND3, BEND7, BEST1, BET1, BET1L, BEX1, BFSP1, BFSP2, BHLHA15, BHLHE40, BHMT, BHMT2, BICC1, BICD2, BICRA, BICRAL, BID, BIN1, BIN2, BIRC5, BIRC6, BLK, BLM, BLNK, BLOC1S3, BLOC1S4, BLOC1S6, BLTP1, BLTP2, BLTP3A, BLTP3B, BLVRA, BLVRB, BLZF1, BMAL1, BMP15, BMP2, BMP2K, BMP4, BMPR2, BMS1, BMX, BNC1, BNC2, BNIP2, BNIP3, BNIP3L, BOD1L1, BOK
16. BOLA1, BOP1, BORA, BORCS5, BORCS6, BORCS8, BPGM, BPIFB2, BPNT1, BPTF, BRAF, BRAP, BRAT1, BRCA1, BRCA2, BRCC3, BRD1, BRD2, BRD3, BRD4, BRD7, BRD8, BRD9, BRDT, BRF1, BRF2, BRI3BP, BRIP1, BRIX1, BRME1, BRMS1L, BRPF1, BRPF3, BRSK1, BRSK2, BRWD1, BRWD3, BSCL2, BSDC1, BSG, BSN, BSND, BTAF1, BTBD18, BTBD7, BTF3, BTF3L4, BTG1, BTG2, BTK
17. BTLA, BTN3A2, BUB1, BUB1B, BUB3, BUD13, BUD23, BYSL, BZW1, BZW2, C10orf62, C11orf52, C11orf96, C14orf93, C15orf39, C15orf40, C16orf54, C16orf74, C16orf87, C17orf75, C18orf21, C19orf25, C19orf44, C19orf47, C1D, C1GALT1, C1QBP, C1R, C1orf162, C1orf174, C1orf198, C1orf21, C1orf226, C1orf52, C1orf53, C2CD2, C2CD2L, C2CD3, C2CD4C, C2CD5, C2orf49, C2orf81, C2orf88, C3, C3AR1, C3orf62, C4A, C4B, C4orf54, C5AR1
18. C5AR2, C5orf24, C6orf132, C6orf47, C7orf57, C8B, C8orf33, C9, C9orf40, C9orf78, C9orf85, CA14, CA2, CA3, CA8, CA9, CAAP1, CABIN1, CABLES1, CABLES2, CABP1, CABP4, CABS1, CABYR, CACNA1A, CACNA1B, CACNA1C, CACNA1D, CACNA1E, CACNA1F, CACNA1G, CACNA1I, CACNA1S, CACNA2D1, CACNA2D3, CACNB1, CACNB2, CACNB3, CACNB4, CACNG2, CACNG3, CACNG4, CACNG7, CACNG8, CACTIN, CACYBP, CAD, CADM1, CADM2, CADM3
19. CADM4, CADPS, CADPS2, CALB2, CALCA, CALCOCO1, CALCOCO2, CALCRL, CALD1, CALM1, CALM2, CALM3, CALU, CAMK1, CAMK1D, CAMK2A, CAMK2B, CAMK2D, CAMK2G, CAMK4, CAMKK1, CAMKK2, CAMKV, CAMLG, CAMSAP1, CAMSAP2, CAMSAP3, CAND1, CANX, CAP1, CAP2, CAPG, CAPN1, CAPN15, CAPN7, CAPNS1, CAPRIN1, CAPRIN2, CAPS, CAPZA1, CAPZA2, CAPZA3, CAPZB, CARD10, CARD11, CARD14, CARD19, CARD6, CARD9, CARHSP1
20. CARM1, CARMIL1, CARMIL2, CARS1, CARTPT, CASC3, CASK, CASKIN1, CASKIN2, CASP1, CASP12, CASP2, CASP3, CASP4, CASP6, CASP7, CASP8, CASP8AP2, CASP9, CASQ1, CASQ2, CASR, CASS4, CAST, CASTOR1, CASZ1, CAT, CAV1, CAV2, CAVIN1, CAVIN2, CAVIN3, CAVIN4, CBARP, CBFA2T2, CBFA2T3, CBFB, CBL, CBLB, CBLC, CBLIF, CBLL1, CBR1, CBR3, CBS, CBX1, CBX2, CBX3, CBX4, CBX5
21. CBX6, CBX8, CBY1, CBY2, CC2D1A, CC2D1B, CCAR1, CCAR2, CCDC102A, CCDC102B, CCDC106, CCDC110, CCDC116, CCDC117, CCDC12, CCDC120, CCDC124, CCDC125, CCDC13, CCDC136, CCDC137, CCDC138, CCDC14, CCDC141, CCDC174, CCDC177, CCDC18, CCDC186, CCDC22, CCDC25, CCDC28B, CCDC34, CCDC39, CCDC40, CCDC43, CCDC50, CCDC51, CCDC54, CCDC6, CCDC61, CCDC66, CCDC69, CCDC71, CCDC71L, CCDC77, CCDC8, CCDC80, CCDC81, CCDC82, CCDC85C
22. CCDC86, CCDC88A, CCDC88B, CCDC88C, CCDC89, CCDC9, CCDC91, CCDC92, CCDC93, CCDC97, CCDC9B, CCIN, CCM2, CCN1, CCNA2, CCNB1, CCNB1IP1, CCNB2, CCNC, CCND1, CCND2, CCND3, CCNDBP1, CCNE1, CCNE2, CCNF, CCNH, CCNK, CCNL1, CCNL2, CCNO, CCNT1, CCNT2, CCNY, CCNYL1, CCP110, CCPG1, CCR2, CCR4, CCR5, CCS, CCSER2, CCT2, CCT3, CCT4, CCT5, CCT6A, CCT8, CCZ1, CCZ1B
23. CD163, CD19, CD22, CD226, CD244, CD247, CD248, CD27, CD276, CD28, CD2AP, CD2BP2, CD300A, CD300LB, CD300LF, CD33, CD34, CD3D, CD3E, CD3G, CD4, CD44, CD46, CD47, CD5, CD6, CD69, CD72, CD74, CD79A, CD79B, CD80, CD84, CD8B, CD93, CD99, CDAN1, CDC123, CDC14A, CDC16, CDC20, CDC23, CDC25A, CDC25B, CDC25C, CDC26, CDC27, CDC34, CDC37, CDC37L1
24. CDC40, CDC42, CDC42BPA, CDC42BPB, CDC42BPG, CDC42EP1, CDC42EP2, CDC42EP3, CDC42EP4, CDC42SE2, CDC45, CDC5L, CDC6, CDC7, CDC73, CDCA2, CDCA3, CDCA5, CDCA7, CDCA7L, CDCA8, CDCP1, CDH1, CDH10, CDH11, CDH12, CDH16, CDH18, CDH2, CDH5, CDH6, CDH8, CDH9, CDHR2, CDHR5, CDIN1, CDK1, CDK10, CDK11A, CDK11B, CDK12, CDK13, CDK14, CDK16, CDK17, CDK18, CDK19, CDK2, CDK2AP1, CDK2AP2
25. CDK4, CDK5, CDK5R1, CDK5R2, CDK5RAP2, CDK5RAP3, CDK6, CDK7, CDK9, CDKAL1, CDKL3, CDKL5, CDKN1A, CDKN1B, CDKN1C, CDKN2A, CDKN2AIP, CDR2, CDR2L, CDS1, CDS2, CDT1, CDV3, CDX2, CDYL, CEACAM1, CEACAM20, CEACAM3, CEBPA, CEBPB, CEBPE, CEBPZ, CECR2, CEFIP, CELF1, CELSR1, CELSR3, CEMIP2, CEND1, CENPA, CENPB, CENPC, CENPE, CENPF, CENPH, CENPL, CENPN, CENPO, CENPP, CENPQ
26. CENPT, CENPU, CENPV, CEP120, CEP128, CEP131, CEP135, CEP152, CEP162, CEP164, CEP170, CEP170B, CEP192, CEP20, CEP250, CEP295, CEP350, CEP41, CEP43, CEP44, CEP55, CEP57, CEP57L1, CEP63, CEP68, CEP72, CEP76, CEP78, CEP83, CEP85, CEP85L, CEP89, CEP95, CEP97, CEPT1, CERK, CERKL, CERS2, CERS3, CERS4, CERS5, CERS6, CERT1, CES1, CETN2, CETN3, CFAP119, CFAP298, CFAP36, CFAP410
27. CFAP44, CFAP91, CFAP97, CFDP1, CFL1, CFL2, CFTR, CGAS, CGGBP1, CGN, CGNL1, CHAF1A, CHAF1B, CHAMP1, CHAT, CHCHD3, CHCHD6, CHD1, CHD1L, CHD2, CHD3, CHD4, CHD5, CHD7, CHD8, CHD9, CHEK1, CHEK2, CHERP, CHFR, CHGA, CHGB, CHKA, CHL1, CHLSN, CHML, CHMP1A, CHMP2A, CHMP2B, CHMP3, CHMP4A, CHMP4B, CHMP4C, CHMP5, CHMP6, CHMP7, CHN1, CHORDC1, CHP1, CHP2
28. CHRAC1, CHRDL2, CHRM1, CHRM2, CHRM3, CHRM4, CHRM5, CHRNA3, CHRNA4, CHRNA6, CHRNB1, CHRND, CHST13, CHST7, CHTF18, CHTOP, CHUK, CIAPIN1, CIB1, CIC, CIDEB, CIITA, CILK1, CINP, CIP2A, CIPC, CIR1, CIRBP, CIT, CITED1, CIZ1, CKAP2, CKAP2L, CKAP4, CKAP5, CKB, CKM, CKMT1A, CKMT2, CLASP1, CLASP2, CLASRP, CLCC1, CLCN1, CLCN2, CLCN6, CLCN7, CLDN11, CLDN12, CLDN15
29. CLDN18, CLDN2, CLDN3, CLDN4, CLDN6, CLDN7, CLEC12A, CLEC12B, CLEC1B, CLEC2L, CLEC4G, CLEC7A, CLGN, CLIC1, CLIC3, CLIC4, CLIC6, CLINT1, CLIP1, CLIP2, CLIP3, CLIP4, CLK1, CLK2, CLK3, CLK4, CLMN, CLN3, CLNK, CLNS1A, CLOCK, CLPTM1, CLPX, CLSPN, CLTA, CLTB, CLTC, CLTCL1, CLTRN, CLU, CLUAP1, CLUH, CLVS2, CMBL, CMIP, CMKLR1, CMPK1, CMSS1, CMTM4, CMTM6
30. CMTR1, CMYA5, CNBP, CNDP1, CNDP2, CNK3/IPCEF1, CNKSR1, CNKSR2, CNKSR3, CNN1, CNN2, CNN3, CNNM1, CNNM2, CNNM3, CNNM4, CNOT1, CNOT2, CNOT3, CNOT4, CNP, CNPY2, CNR1, CNR2, CNTLN, CNTN6, CNTNAP1, CNTNAP2, CNTRL, CNTROB, COA5, COASY, COBL, COBLL1, COG1, COG3, COG4, COG5, COIL, COL17A1, COL18A1, COL1A1, COL4A3, COL6A2, COL6A3, COMMD10, COMT, COPA, COPB2, COPE
31. COPG1, COPG2, COPRS, COPS2, COPS3, COPS7A, COPS7B, COPS8, COPS9, COQ4, CORO1A, CORO1B, CORO7, COX17, COX4I1, COX5A, CP, CPAP, CPD, CPEB1, CPEB2, CPEB3, CPEB4, CPLANE1, CPLX2, CPNE3, CPNE5, CPNE8, CPOX, CPPED1, CPS1, CPSF1, CPSF2, CPSF3, CPSF4, CPSF6, CPSF7, CPT1A, CRACD, CRACDL, CRACR2B, CRAMP1, CRBN, CREB1, CREB3L2, CREB3L3, CREB5, CREBBP, CREBL2, CREBZF
32. CREM, CRHR1, CRIM1, CRIP2, CRK, CRKL, CRLF1, CRMP1, CRNKL1, CROCC, CRTC1, CRTC2, CRTC3, CRY1, CRY2, CRYAA, CRYAB, CRYBG1, CRYBG3, CRYL1, CRYZ, CSDC2, CSDE1, CSE1L, CSF1, CSF1R, CSF2RB, CSK, CSN1S1, CSN2, CSN3, CSNK1A1, CSNK1D, CSNK1E, CSNK1G1, CSNK1G2, CSNK1G3, CSNK2A1, CSNK2A2, CSNK2A2IP, CSNK2B, CSPG4, CSPG5, CSPP1, CSRP1, CSRP3, CST3, CST4, CSTF2, CSTF2T
33. CSTF3, CSTPP1, CTAGE1, CTBP1, CTBP1-DT, CTBP2, CTCF, CTDP1, CTDSP2, CTDSPL2, CTIF, CTLA4, CTNNA1, CTNNA2, CTNNA3, CTNNAL1, CTNNB1, CTNNBIP1, CTNNBL1, CTNND1, CTNND2, CTPS1, CTPS2, CTR9, CTRB1, CTTN, CTTNBP2, CTTNBP2NL, CTU1, CTU2, CUBN, CUEDC2, CUL2, CUL3, CUL4A, CUL4B, CUL5, CUL7, CUL9, CUSTOS, CUX1, CUX2, CWC15, CWC22, CWC25, CWC27, CWF19L2, CX3CR1, CXADR, CXCR2
34. CXCR4, CXXC1, CXXC5, CXorf38, CYB561, CYB5B, CYB5R2, CYB5R3, CYBA, CYBB, CYBC1, CYBRD1, CYC1, CYCS, CYFIP1, CYLD, CYP17A1, CYP2B6, CYP2C8, CYP4A11, CYP4A22, CYP4B1, CYP8B1, CZIB, DAAM1, DAAM2, DAB1, DAB2, DAB2IP, DACH1, DACT1, DACT3, DAG1, DAGLA, DAGLB, DAO, DAP, DAPK1, DAPK2, DAPK3, DAPP1, DARS1, DARS2, DAXX, DAZAP2, DAZL, DBF4, DBF4B, DBI, DBN1
35. DBNDD1, DBNDD2, DBNL, DBP, DBR1, DBT, DCAF1, DCAF10, DCAF11, DCAF12, DCAF15, DCAF5, DCAF6, DCAF8, DCBLD1, DCBLD2, DCC, DCDC2, DCHS1, DCK, DCLK1, DCLK2, DCLRE1A, DCLRE1C, DCP1A, DCP1B, DCP2, DCPS, DCTD, DCTN1, DCTN2, DCTN4, DCTN6, DCTPP1, DCUN1D2, DCUN1D5, DCX, DCXR, DDA1, DDB1, DDB2, DDHD1, DDHD2, DDI2, DDIT3, DDIT4, DDN, DDR1, DDR2, DDRGK1
36. DDX1, DDX10, DDX11, DDX11L8, DDX17, DDX19A, DDX20, DDX21, DDX23, DDX24, DDX25, DDX27, DDX39A, DDX39B, DDX3X, DDX3Y, DDX4, DDX41, DDX42, DDX46, DDX47, DDX5, DDX50, DDX51, DDX52, DDX54, DDX55, DDX56, DDX59, DDX6, DEAF1, DECR1, DECR2, DEF6, DEF8, DEFA1B, DEGS1, DEK, DENND1A, DENND1B, DENND1C, DENND2A, DENND2B, DENND2C, DENND3, DENND4A, DENND4B, DENND4C, DENND5A, DENND5B
37. DENND6A, DENR, DEPDC1, DEPDC1B, DEPDC5, DEPTOR, DERL1, DERPC, DES, DEUP1, DFFA, DGAT1, DGCR2, DGCR6, DGCR6L, DGCR8, DGKB, DGKD, DGKH, DGKK, DGKQ, DGKZ, DHCR7, DHPS, DHRS2, DHRS4, DHX15, DHX16, DHX29, DHX30, DHX34, DHX36, DHX38, DHX57, DHX8, DHX9, DIAPH1, DIAPH3, DICER1, DIDO1, DIP2A, DIP2B, DIP2C, DIRAS2, DIS3, DIS3L, DIS3L2, DIXDC1, DKC1, DLAT
38. DLC1, DLD, DLG1, DLG2, DLG3, DLG4, DLG5, DLGAP1, DLGAP2, DLGAP3, DLGAP4, DLGAP5, DLL1, DLST, DLX2, DLX5, DMAC2, DMAP1, DMD, DMP1, DMPK, DMRT1, DMTF1, DMTN, DMWD, DMXL1, DMXL2, DNAAF1, DNAAF2, DNAAF8, DNAH8, DNAI1, DNAJA1, DNAJA2, DNAJA3, DNAJA4, DNAJB1, DNAJB11, DNAJB2, DNAJB4, DNAJB6, DNAJB9, DNAJC1, DNAJC11, DNAJC12, DNAJC15, DNAJC17, DNAJC19, DNAJC2, DNAJC21
39. DNAJC28, DNAJC3, DNAJC5, DNAJC5B, DNAJC6, DNAJC7, DNAJC8, DNAJC9, DNAL1, DNER, DNM1, DNM1L, DNM2, DNM3, DNMBP, DNMT1, DNMT3A, DNMT3B, DNPEP, DNPH1, DNTT, DNTTIP1, DNTTIP2, DOC2B, DOCK1, DOCK10, DOCK11, DOCK2, DOCK3, DOCK4, DOCK5, DOCK6, DOCK7, DOCK8, DOCK9, DOK1, DOK2, DOK3, DOK4, DOK5, DOK6, DONSON, DOP1A, DOP1B, DOT1L, DPF2, DPF3, DPH2, DPH5, DPH6
40. DPH7, DPM1, DPP10, DPPA4, DPY30, DPYD, DPYS, DPYSL2, DPYSL3, DPYSL4, DPYSL5, DR1, DRAP1, DRG1, DROSHA, DRP2, DSC1, DSC2, DSCAM, DSG1, DSG2, DSN1, DSP, DSPP, DST, DSTN, DTD1, DTL, DTNA, DTNB, DTNBP1, DTWD2, DTX2, DTX3L, DUS2, DUS3L, DUSP1, DUSP12, DUSP16, DUSP22, DUSP4, DUSP9, DUT, DVL1, DVL2, DVL3, DXO, DYNC1H1, DYNC1I1, DYNC1I2
41. DYNC1LI1, DYNC1LI2, DYNC2I1, DYNC2I2, DYNLL1, DYNLT1, DYNLT4, DYRK1A, DYRK1B, DYRK2, DYRK3, DYRK4, DYSF, DZANK1, DZIP1, DZIP1L, E2F1, E2F2, E2F4, E2F7, E2F8, E4F1, EAF1, EAF2, EAPP, EBAG9, EBNA1BP2, ECD, ECE1, ECH1, ECHS1, ECI2, ECPAS, ECSCR, ECT2, EDC3, EDC4, EDF1, EDNRA, EDNRB, EEA1, EED, EEF1A1, EEF1A1P5, EEF1A2, EEF1AKMT1, EEF1AKMT2, EEF1AKMT4, EEF1AKMT4-ECE2, EEF1B2
42. EEF1D, EEF2, EEF2K, EEFSEC, EEIG2, EEPD1, EFCAB14, EFCAB3, EFCAB5, EFCAB6, EFCAB7, EFHD1, EFHD2, EFNB1, EFNB2, EFNB3, EFR3A, EFR3B, EFS, EFTUD2, EGFR, EGLN1, EGLN2, EHBP1, EHBP1L1, EHD1, EHD2, EHD3, EHD4, EHHADH, EHMT1, EHMT2, EI24, EIF1, EIF1AD, EIF1B, EIF2A, EIF2AK1, EIF2AK2, EIF2AK3, EIF2AK4, EIF2B3, EIF2B4, EIF2B5, EIF2D, EIF2S1, EIF2S2, EIF2S3, EIF2S3B, EIF3A
43. EIF3B, EIF3C, EIF3CL, EIF3D, EIF3E, EIF3F, EIF3G, EIF3H, EIF3I, EIF3J, EIF3K, EIF3L, EIF3M, EIF4A1, EIF4A2, EIF4A3, EIF4B, EIF4E, EIF4E2, EIF4EBP1, EIF4EBP2, EIF4EBP3, EIF4ENIF1, EIF4G1, EIF4G2, EIF4G3, EIF4H, EIF5, EIF5B, EIF6, EIPR1, ELAC2, ELAPOR2, ELAVL1, ELAVL2, ELAVL4, ELF1, ELF2, ELF4, ELFN1, ELFN2, ELK1, ELK3, ELK4, ELL, ELL2, ELMO1, ELMO2, ELOA, ELOB
44. ELOVL5, ELP1, ELP3, ELP5, EMB, EMC4, EMCN, EMD, EME1, EMG1, EML1, EML3, EML4, EMSY, ENAH, ENAM, ENDOG, ENG, ENGASE, ENKD1, ENO1, ENO2, ENO3, ENOSF1, ENPP1, ENPP6, ENSA, ENTR1, ENTREP1, ENTREP3, EOMES, EP300, EP400, EPAS1, EPB41, EPB41L1, EPB41L2, EPB41L3, EPB41L4A, EPB41L4B, EPB41L5, EPB42, EPC1, EPC2, EPG5, EPHA1, EPHA2, EPHA3, EPHA4, EPHA5
45. EPHA6, EPHA7, EPHA8, EPHB1, EPHB2, EPHB3, EPHB4, EPHX2, EPM2A, EPM2AIP1, EPN1, EPN2, EPN3, EPOP, EPOR, EPPK1, EPRS1, EPS15, EPS15L1, EPS8, EPS8L1, EPS8L2, EPS8L3, ERAL1, ERBB2, ERBB3, ERBB4, ERBIN, ERC1, ERC2, ERCC3, ERCC4, ERCC5, ERCC6, ERCC6L, ERCC6L2, ERCC8, ERF, ERG, ERGIC3, ERH, ERI1, ERICH1, ERICH5, ERMAP, ERMN, ERN1, ERN2, ERO1A, ERP29
46. ERRFI1, ESAM, ESCO1, ESCO2, ESF1, ESPL1, ESPN, ESR1, ESR2, ESRP1, ESRP2, ESRRA, ESRRG, ESS2, ESYT1, ESYT2, ETAA1, ETF1, ETFA, ETFB, ETFDH, ETHE1, ETS1, ETS2, ETV1, ETV3, ETV4, ETV5, ETV6, EVA1A, EVA1B, EVI2A, EVI2B, EVI5, EVI5L, EVL, EVPL, EWSR1, EXO1, EXOC1, EXOC2, EXOC3L4, EXOC4, EXOC5, EXOC7, EXOC8, EXOSC1, EXOSC10, EXOSC2, EXOSC5
47. EXOSC7, EXOSC9, EXPH5, EXTL3, EYA3, EYA4, EZH2, EZHIP, EZR, F11R, F2R, F2RL1, F5, F9, FAAH, FAAP100, FAAP20, FABP1, FABP3, FABP4, FABP5, FABP9, FADD, FAF1, FAH, FAHD1, FAM110B, FAM110C, FAM111A, FAM114A1, FAM114A2, FAM117A, FAM117B, FAM118A, FAM118B, FAM120A, FAM124B, FAM131B, FAM133B, FAM135B, FAM136A, FAM13A, FAM13C, FAM156A, FAM163B, FAM168B, FAM169A, FAM170A, FAM171A1, FAM171A2
48. FAM171B, FAM174C, FAM177A1, FAM193A, FAM193B, FAM199X, FAM20C, FAM219A, FAM219B, FAM227A, FAM234A, FAM234B, FAM241B, FAM53A, FAM53B, FAM53C, FAM76B, FAM83A, FAM83B, FAM83D, FAM83F, FAM83G, FAM83H, FAM89B, FAM8A1, FAM91A1, FAN1, FANCA, FANCD2, FANCE, FANCG, FANCI, FANCM, FARP1, FARP2, FARSA, FAS, FASN, FASTK, FASTKD2, FASTKD5, FAT4, FBF1, FBH1, FBL, FBLN2, FBN1, FBP1, FBP2, FBRS
49. FBRSL1, FBXL2, FBXL20, FBXO10, FBXO22, FBXO28, FBXO31, FBXO38, FBXO4, FBXO41, FBXO42, FBXO43, FBXO46, FBXO5, FBXO6, FBXO9, FBXW5, FBXW7, FBXW8, FBXW9, FCER1G, FCGR1A, FCGR2A, FCGR2B, FCGR2C, FCGR3A, FCGRT, FCHO1, FCHO2, FCHSD1, FCHSD2, FCMR, FCRL1, FCRL3, FCRL4, FCRL6, FDX1, FDXR, FEM1A, FEN1, FER, FERMT1, FERMT2, FERMT3, FES, FETUB, FEZ1, FEZ2, FFAR4, FGA
50. FGD1, FGD2, FGD3, FGD4, FGD6, FGF1, FGF13, FGF16, FGF2, FGF23, FGFR1, FGFR1OP2, FGFR2, FGFR3, FGFR4, FGG, FGR, FH, FHDC1, FHIP1B, FHIT, FHL2, FHOD1, FHOD3, FICD, FIGN, FIGNL1, FILIP1, FILIP1L, FIP1L1, FIRRM, FIS1, FKBP10, FKBP15, FKBP3, FKBP4, FKBP5, FKBP8, FKBP9, FKBPL, FLAD1, FLCN, FLG, FLG2, FLI1, FLII, FLNA, FLNB, FLNC, FLOT1
51. FLOT2, FLRT1, FLT1, FLT3, FLT4, FLVCR1, FLVCR2, FLYWCH1, FLYWCH2, FMN1, FMN2, FMNL1, FMNL2, FMNL3, FMO3, FMO5, FMR1, FN1, FN3KRP, FNBP1, FNBP1L, FNBP4, FNDC1, FNDC3A, FNDC3B, FNIP1, FNIP2, FNTA, FNTB, FOLH1, FOS, FOSB, FOSL1, FOSL2, FOXA1, FOXA2, FOXC1, FOXC2, FOXD2, FOXE1, FOXI3, FOXJ2, FOXJ3, FOXK1, FOXK2, FOXL2, FOXM1, FOXN3, FOXO1, FOXO3
52. FOXO3B, FOXO4, FOXO6, FOXP1, FOXP3, FOXP4, FPGS, FPR1, FRA10AC1, FRAS1, FRAT1, FRK, FRMD4A, FRMD4B, FRMD5, FRMD6, FRMD8, FRS2, FRS3, FRY, FRYL, FSAF1, FSCB, FSCN1, FSD1L, FSIP1, FSIP2, FSTL1, FSTL3, FTCD, FTH1, FTO, FTSJ1, FTSJ3, FUBP1, FUBP3, FUCA1, FUCA2, FUNDC1, FUNDC2, FURIN, FUS, FUT8, FXR1, FXR2, FXYD1, FXYD7, FYB1, FYB2, FYCO1
53. FYN, FYTTD1, FZD6, FZR1, G3BP1, G3BP2, G6PD, GAA, GAB1, GAB2, GAB3, GABARAPL2, GABBR1, GABBR2, GABPA, GABPB2, GABRA3, GABRA6, GABRB2, GABRD, GAD1, GAD2, GADD45A, GAK, GAL, GALK1, GALM, GALNT11, GALNT2, GALNT5, GANAB, GAP43, GAPDH, GAPVD1, GAREM1, GAREM2, GARIN1A, GARIN3, GARNL3, GARRE1, GARS1, GART, GAS2, GAS2L1, GAS2L3, GAS6, GAS7, GAST, GATA1, GATA2
54. GATA3, GATA6, GATAD2A, GATAD2B, GATM, GBE1, GBF1, GBP1, GCC2, GCFC2, GCG, GCGR, GCH1, GCLC, GCN1, GCSAM, GDA, GDAP2, GDF9, GDI2, GEM, GEMIN2, GEMIN4, GEMIN5, GEMIN6, GEMIN7, GEMIN8, GEN1, GET4, GFAP, GFER, GFI1, GFM1, GFPT1, GFPT2, GGA1, GGA2, GGA3, GGCT, GGN, GGNBP2, GGT7, GH1, GH2, GHR, GIGYF1, GIGYF2, GIMAP4, GIN1, GINS2
55. GINS4, GIPC1, GIT1, GIT2, GJA1, GJA5, GJB1, GJC2, GKAP1, GLCCI1, GLE1, GLG1, GLI1, GLI2, GLI3, GLI4, GLMN, GLO1, GLOD4, GLRA3, GLRB, GLRX2, GLRX3, GLRX5, GLS, GLUD1, GLUL, GLYCTK, GLYR1, GMCL1, GMDS, GMEB2, GMFB, GMIP, GMNC, GMNN, GMPS, GNA12, GNA13, GNAL, GNAS, GNAT1, GNB1, GNB2, GNB4, GNE, GNG12, GNG3, GNG5, GNL1
56. GNL2, GNL3, GNMT, GNPAT, GNPDA1, GNPDA2, GNRHR2, GNS, GOLGA1, GOLGA2, GOLGA3, GOLGA4, GOLGA5, GOLGB1, GOLIM4, GOLM1, GOLM2, GOLPH3, GOLPH3L, GON4L, GORASP1, GORASP2, GOSR1, GOT1, GOT2, GP1BA, GP1BB, GPALPP1, GPAM, GPAT2, GPAT3, GPATCH1, GPATCH11, GPATCH2, GPATCH2L, GPATCH4, GPATCH8, GPBP1, GPBP1L1, GPC3, GPC4, GPCPD1, GPD1, GPD2, GPHN, GPI, GPKOW, GPM6A, GPM6B, GPN1